FGFR1OP2: pathway-derived functional interactions
Reactome functional interaction network. Organism: Homo sapiens.

FGFR1OP2 acts on [catalysis] STAT5A, STAT5B.
FGFR1OP2 is functionally linked, without direction, to [same complex, shared input] PIK3CA, PIK3R1, PLCG1.